IGHM (immunoglobulin heavy constant mu)
Signalling relations curated in SPIKE. Organism: Homo sapiens.

Interacts with: BTK (IP) [PMID 16713569]; CD22 [PMID 14688345]; VPREB3 (IP) [PMID 16713569]; CD79A (IP) [PMID 16713569]; IKBKG (Y2H) [PMID 17145710]; HSPA5 (IP) [PMID 16713569]; VPREB1 (IP) [PMID 16713569]; UBQLN4 (IP) [PMID 16713569]; PTK2 [PMID 11389892]; CEP72 (Y2H) [PMID 17145710]; JCHAIN (IP) [PMID 16713569]